MNXR181449: alcohol dehydrogenase [NAD(P)+]

Reaction: NADH (MNXM10) + 20-hexacosenal (MNXM35489) = hexacosan-1-ol (MNXM56321) + NAD(+) (MNXM8)
Not balanced or not checked.
EC numbers: 1.1.1.71 (alcohol dehydrogenase [NAD(P)(+)])

The same reaction in each source database:
- ModelSEED rxn36120 (alcohol dehydrogenase [NAD(P)+]; ALCOHOL-DEHYDROGENASE-NADP+-RXN.c.metaexp.CPD-7871_CPD-7889_NAD_NADH; alcohol dehydrogenase [NAD(P)]; alcohol:NAD(P)+ oxidoreductase; aldehyde reductase (NADPH/NADH); retinal reductase): NAD + 1-Hexacosanol = NADH + 3 H+ + 20-hexacosenal
